MNXR156745: Exchange of Docosatetraenoyl Ethanolamide (22:4, Delta 7, 10, 13, 16)

Reaction: Docosatetraenoyl Ethanolamide (22:4, Delta 7, 10, 13, 16) (MNXM744694) [side 1] = Docosatetraenoyl Ethanolamide (22:4, Delta 7, 10, 13, 16) (MNXM744694) [side 2]
Mass and charge balanced. Transport between compartments.
Compounds:
- Docosatetraenoyl Ethanolamide (22:4, Delta 7, 10, 13, 16) (MNXM744694; biggM:docteteth), C24H41NO2, charge 0, SMILES CCCCC/C=C/C/C=C/C/C=C/C/C=C/CCCCCC(=O)NCCO

The same reaction in each source database:
- BiGG EX_docteteth_e (Exchange of Docosatetraenoyl Ethanolamide (22:4, Delta 7, 10, 13, 16)): Docosatetraenoyl Ethanolamide (22:4, Delta 7, 10, 13, 16) [model boundary] = Docosatetraenoyl Ethanolamide (22:4, Delta 7, 10, 13, 16) [extracellular]
